AspartateTransferase_BISEN_0 (Physiome JSim model)

MODEL NAME: AspartateTransferase_BISEN SHORT DESCRIPTION: Aspartate Aminotransferase reaction. Translated from BISEN generated model. DETAILED DESCRIPTION: Aspartate Aminotransferase (EC 2.6.1.1) alpha-Ketogluterate + Aspartate <-> Oxaloacetate + Glutamate
This reaction catalyzes the reversible transfer of an alpha-amino group between aspartate and glutamate and is an important enzyme in amino acid metabolism.
SHORTCOMINGS/GENERAL COMMENTS: - pH of model (-log(H/c0)) does not quite match Matlab version.
KEY WORDS: TCA, enzyme, BISEN, Cardiac grid, proton, inorganic phosphate, hydrolysis, magnesium, potassium, Gibbs free energy, thermodynamics, Matlab, ketogluterate, Aspartate, glutamate, aspartate transferase, oxaloacetate
REFERENCES: J. Vanlier, F. Wu, F. Qi, K. C. Vinnakota, Y. Han, R. K. Dash, F. Yang, D. A. Beard; BISEN: Biochemical Simulation Environment, Bioinformatics, Volume 25, Issue 6, 15 March 2009, Pages 836–837, https://doi.org/10.1093/bioinformatics/btp069
http://virtualrat.org/software/bisen
REVISION HISTORY: Original Author : Christmas Date: 2018/mar/07 Revised by: Date:19apr10 : description of revision
When citing JSim please use this reference: Butterworth E, Jardine BE, Raymond GM, Neal ML, Bassingthwaighte JB. JSim, an open-source modeling system for data analysis [v3; ref status: indexed, http://f1000r.es/3n0] F1000Research 2014, 2:288 (doi: 10.12688/f1000research.2-288.v3)


Rules and equations
- z3_Asp = 1 + Asp_valence^2 - (1 + Asp_valence)^2
- P_Oxa = 1 + H / Kh_Oxa + Mg / Km_Oxa
- P_Glut = 1 + H / Kh_Glut
- Keq_AAT = exp(drG_AATIcorr / RT * (-1000)) * P_Oxa * P_Glut / (P_Keto * P_Asp)
- a = Asp
- b = Keto
- p = Oxa
- q = Glut
- dHKh_Asp = dHKh_Asp0 + dfHpKa_Icorr * z1_Asp
- pKh_Asp = pKh_Asp0 + pKa_Icorr * z1_Asp + (1 / T + 1 / T0) * dHKh_Asp * 1 / R * 0.434292
- Kh_Asp = 10^(pKh_Asp * (-1))
- z1_Oxa = 1 + Oxa_valence^2 - (1 + Oxa_valence)^2
- z2_Oxa = 4 + Oxa_valence^2 - (2 + Oxa_valence)^2
- RT = 8.31446 * T
- ai = 1 + b / KiAKG
- Vmr = Vmf_GOT / Keq_AAT * KmQ * Kip / Kia / KmB
- d(Keto)/dt = J_AAT * (-1)
- d(Asp)/dt = J_AAT * (-1)
- ab = {a * b if a > MinCon and b > MinCon; otherwise 0}
- pq = {p * q if p > MinCon and q > MinCon; otherwise 0}
- d(Oxa)/dt = J_AAT
- J_AAT = Vmf_GOT * Vmr * (ab - pq / Keq_AAT) / (Vmr * KmB * a + Vmr * KmA * ai * b + Vmf_GOT * KmQ / Keq_AAT * ai * p + Vmf_GOT * KmP / Keq_AAT * q + Vmr * a * b / c0 + Vmf_GOT * KmQ / Kia / Keq_AAT / c0 * a * p + Vmf_GOT / Keq_AAT * p * q / c0 + Vmr * KmA / Kiq * b * q / c0)
- pHBpM = H * Oxa / Kh_Oxa / (Km_Oxa * P_Oxa^2) * (-1)
- pHBpH = Asp / (Kh_Asp * P_Asp^2) + (1 + Mg / Km_Oxa) * Oxa / (Kh_Oxa * P_Oxa^2) + Glut / (Kh_Glut * P_Glut^2)
- pMBpH = Mg * Oxa / Km_Oxa / (Kh_Oxa * P_Oxa^2) * (-1)
- d(Glut)/dt = J_AAT
- d(H)/dt = ((pKBpM * pMBpK - a_Mg * a_K) * Phi_H + (a_K * pHBpM - pHBpK * pKBpM) * Phi_Mg + (a_Mg * pHBpK - pHBpK * pKBpM) * Phi_K) / Denom
- d(Mg)/dt = ((a_K * pMBpH - pKBpH * pMBpK) * Phi_H + (pKBpH * pHBpK - a_H * a_K) * Phi_Mg + (a_H * pMBpK - pHBpK * pMBpH) * Phi_K) / Denom
- d(K)/dt = ((a_Mg * pKBpH - pKBpM * pMBpH) * Phi_H + (a_H * pKBpM - pKBpH * pHBpM) * Phi_Mg + (pMBpH * pHBpM - a_H * a_Mg) * Phi_K) / Denom
- d(Cl)/dt = 0
- Phi_K = J_K
- a_H = 1 + pHBpH
- a_Mg = 1 + pMBpM
- a_K = 1 + pKBpK
- I = (1 * H0 + 4 * Mg0 + 1 * K0 * 0.001 + 1 * Cl0 * 0.001) * 0.5
- Denom = a_H * pKBpM * pMBpK + a_K * pHBpM * pMBpH + a_Mg * pHBpK * pKBpH - a_Mg * a_K * a_H - pHBpK * pKBpM * pMBpH - pHBpM * pMBpK * pKBpH
- alpha_H = T^2 / 1 * (-1.28466e-05) + T^3 / 1 * 9.90399e-08
- alpha_K = 1.10708 - T / 1 * 0.00154508 + 1e-06 * T^2 / 1 * 5.95584
- pKh_Oxa = pKh_Oxa0 + pKa_Icorr * z1_Oxa
- pKm_Oxa = pKm_Oxa0 + pKa_Icorr * z2_Oxa
- Kh_Oxa = 10^(pKh_Oxa0 * (-1))
- Km_Oxa = 10^(pKm_Oxa0 * (-1))
- z1_Glut = 1 + Glut_valence^2 - (1 + Glut_valence)^2
- RTalpha = alpha_K * RT
- drG_Icorr = RTalpha * I^0.5 / (1 + I^0.5 * 1.6)
- dfH_Icorr = alpha_H * I^0.5 / (1 + I^0.5 * 1.6) * 1
- pKa_Icorr = alpha_K * (0.209984 - I^0.5 / (1 + I^0.5 * 1.6)) * 0.434292
- dfHpKa_Icorr = alpha_H * (I^0.5 / (1 + I^0.5 * 1.6) - 0.209984)
- dHKh_Glut = dHKh_Glut0 + dfHpKa_Icorr * z1_Glut
- pKh_Glut = pKh_Glut0 + pKa_Icorr * z1_Glut + (1 / T + 1 / T0) * dHKh_Glut * 1 / R * 0.434292
- Kh_Glut = 10^(pKh_Glut * (-1))
- drG_AAT = drG_Keto0 * (-1) - drG_Asp0 + drG_Oxa0 + drG_Glut0
- dfH_AAT = dfH_Keto0 * (-1) - dfH_Asp0 + dfH_Oxa0 + dfH_Glut0
- Nh_AAT = Keto_valence^2 * (-1) - Asp_valence^2 + Oxa_valence^2 + Glut_valence^2
- drG_AATIcorr = drG_AAT - drG_Icorr * Nh_AAT * 0.001
- dfH_AATIcorr = dfH_AAT + dfH_Icorr * Nh_AAT
- P_Asp = 1 + H / Kh_Asp
- z1_Asp = 1 + Asp_valence^2 - (1 + Asp_valence)^2
- z2_Asp = 4 + Asp_valence^2 - (2 + Asp_valence)^2

Parameters
Kiq = 0.0084; Kip = 5e-05; KiAKG = 0.0166 M; Buffer0 = 0; H0 = 1e-07 M; dfH_Keto0 = 0 kJ/mol; Kib = 0.00071; dHKh_Asp0 = 4.6; Kia = 0.00348; dfH_Oxa0 = 0 kJ/mol; drG_H = 0; Cl0 = 70 mM
T0 = 298.15 K; pHBpK = 0; drG_Asp0 = -695.88 kJ/mol; dfH_Glut0 = -979.89 kJ/mol; pKBpM = 0; pKBpK = 0; pKBpH = 0; pMBpM = 0; pMBpK = 0; pKm_Oxa0 = 1.02; drG_H2O = -237.19; Oxa0 = 0 mM
MinCon = 0 M; Vmf_GOT = 1 1/s; Keto M; dfH_H20 = -285.83; dfH_Asp0 = -943.41 kJ/mol; pKh_Oxa0 = 3.9; pKh_Glut0 = 4.15; KmQ = 0.0089; KmP = 8.8e-05; Oxa M; Glut_valence = -1; Phi_H M/sec
Cl M; T = 298.15 K; Asp_valence = -1; R = 8.31445 J/(mol*K); Phi_Mg M/sec; K0 = 150 mM; dHKh_Glut0 = 3; Keto0 = 10 mM; KmB = 0.00043; K M; KmA = 0.0039; Mg0 = 0.001 M
H M; F = 0.096484 kJ/(mol*mV); Asp0 = 0 mM; c0 = 1 M; Glut0 = 0 mM; Asp M; dfH_H = 0; Oxa_valence = -2; drG_Oxa0 = -793.29 kJ/mol; Keto_valence = -2; pKh_Asp0 = 3.71; J_K = 0 M/s
Glut M; J_H = 0 M/sec; drG_Keto0 = -793.41 kJ/mol; J_Mg = 0 M/sec; P_Keto = 1; Mg M; drG_Glut0 = -697.47 kJ/mol

Initial assignments
- Keto = Keto0 * 0.001
- Asp = Asp0 * 0.001
- Oxa = Oxa0 * 0.001
- Glut = Glut0 * 0.001
- H = H0
- Mg = Mg0
- K = K0 * 0.001
- Cl = Cl0 * 0.001